MNXR133931: UMP/CMP kinase

Reaction: L-FSddCDP (MNXM168108) + ADP (MNXM40333) = L-FSddCMP (MNXM168109) + ATP (MNXM3)
Not balanced or not checked.
Compounds:
- L-FSddCDP (MNXM168108; sabiorkM:23755)
- ADP (MNXM40333; chebi:456216), C10H12N5O10P2, charge -3, SMILES NC1=NC=NC2=C1N=CN2[C@@H]1O[C@H](COP(=O)([O-])OP(=O)([O-])[O-])[C@@H](O)[C@H]1O
- L-FSddCMP (MNXM168109; sabiorkM:23767), C8H11FN3O6PS, charge 0, SMILES N=C1N=C(O)N([C@@H]2CS[C@H](COP(=O)(O)O)O2)C=C1F
- ATP (MNXM3; chebi:30616), C10H12N5O13P3, charge -4, SMILES NC1=NC=NC2=C1N=CN2[C@@H]1O[C@H](COP(=O)([O-])OP(=O)([O-])OP(=O)([O-])[O-])[C@@H](O)[C@H]1O
EC numbers: 2.7.4.14 (UMP/CMP kinase)

The same reaction in each source database:
- SABIO-RK 9710: ATP + L-FSddCMP = ADP + L-FSddCDP
